Organism: Neisseria gonorrhoeae (strain ATCC 700825 / FA 1090)

Sub-pathway: malonyl-CoA from acetyl-CoA
Step 1 of 1: Acetyl-coenzyme A carboxylase carboxyl transferase subunit alpha, gene accA (NGO_0821), UniProt Q5F8F5, EC 2.1.3.15
  N(6)-carboxybiotinyl-L-lysyl-[protein] + acetyl-CoA = N(6)-biotinyl-L-lysyl-[protein] + malonyl-CoA [RHEA:54728]
  Location: Cytoplasm
  Evidence for the pathway: by sequence model

Pathway: malonyl-CoA biosynthesis (lipid metabolism) in Neisseria gonorrhoeae (strain ATCC 700825 / FA 1090).
